Enolase (gene ENO, UniProt Q4JU51, HMDBP13136); also called 2-phospho-D-glycerate hydro-lyase, 2-phosphoglycerate dehydratase

Organism: Corynebacterium jeikeium K411
EC: 4.2.1.11
Specific function: Catalyzes the reversible conversion of 2-phosphoglycerate into phosphoenolpyruvate. It is essential for the degradation of carbohydrates via glycolysis.
Domains: Enolase_C (PF00113), Enolase_N (PF03952)

Pathways
Biosynthesis of amino acids (map01230); Biosynthesis of secondary metabolites (map01110); Carbon metabolism (map01200); glycolysis; Glycolysis / Gluconeogenesis (map00010); Methane metabolism (map00680); Microbial metabolism in diverse environments (map01120); RNA degradation (map03018)

Gene Ontology
Biological process: glycolysis
Cellular component: cell surface; extracellular region; phosphopyruvate hydratase complex
Molecular function: magnesium ion binding; phosphopyruvate hydratase activity

References
PMID 15968079